A KEGG module

## Reaction steps
Step 1: Nitrogen => Ammonia. 12 Reduced ferredoxin + 12 H+ + Nitrogen + 40 ATP + 40 H2O <=> 12 Oxidized ferredoxin + 3 Hydrogen + 2 Ammonia + 40 ADP + 40 Orthophosphate (R12084, EC 1.18.6.2); catalysed by vanadium-dependent nitrogenase alpha chain (vnfD, K22896), vanadium-dependent nitrogenase beta chain (vnfK, K22897), vanadium nitrogenase delta subunit (vnfG, K22898), vanadium nitrogenase iron protein (vnfH, K22899).

## Required orthologs, block by block
Step 1: [complex of nitrogenase iron protein NifH (nifH, K02588) + nitrogenase molybdenum-iron protein alpha chain (nifD, K02586) + nitrogenase molybdenum-iron protein beta chain (nifK, K02591) + optionally nitrogenase delta subunit (anfG, K00531)] or [complex of vanadium-dependent nitrogenase alpha chain (vnfD, K22896) + vanadium-dependent nitrogenase beta chain (vnfK, K22897) + vanadium nitrogenase delta subunit (vnfG, K22898) + vanadium nitrogenase iron protein (vnfH, K22899)]

## Logical definition
K02588+K02586+K02591-K00531,K22896+K22897+K22898+K22899

This module is Nitrogen fixation, nitrogen => ammonia.
KEGG module M00175
Class: Pathway modules > Energy metabolism > Nitrogen metabolism

## Pathways
  Nitrogen metabolism (map00910)
  Metabolic pathways (map01100)
  Microbial metabolism in diverse environments (map01120)
  Nitrogen cycle (map01310)

## References
  Scott JD and Ludwig RA. Azorhizobium caulinodans electron-transferring flavoprotein N electrochemically couples pyruvate dehydrogenase complex activity to N2 fixation. Microbiology 150:117-26 (2004) doi:10.1099/mic.0.26603-0
  Kneip C et al. Nitrogen fixation in eukaryotes--new models for symbiosis. BMC Evol Biol 7:55 (2007) doi:10.1186/1471-2148-7-55
  Lee CC et al. Unique features of the nitrogenase VFe protein from Azotobacter vinelandii. Proc Natl Acad Sci U S A 106:9209-14 (2009) doi:10.1073/pnas.0904408106
  Sippel D and Einsle O. The structure of vanadium nitrogenase reveals an unusual bridging ligand. Nat Chem Biol 13:956-960 (2017) doi:10.1038/nchembio.2428
